Curated chemical-gene interactions, Comparative Toxicogenomics Database
Organism: Homo sapiens

The compound results in decreased expression of protein:
- BCL2, BCL2L1, BIRC5, CFLAR, TNFRSF10C, XIAP (PMID 34599545)

The compound results in increased cleavage of protein:
- BID, CASP3, CASP8, CASP9, PARP1 (PMID 34599545)

The compound results in increased expression of protein:
- BAX, DDIT3, TNFRSF10B (PMID 34599545)

The compound results in increased expression of mRNA:
- TNFRSF10B (PMID 34599545)

The compound results in increased susceptibility to protein:
- TNFSF10 (PMID 34599545)

Interactions in context:
- Acetylcysteine inhibits the reaction [the compound results in decreased expression of BCL2 protein] (PMID 34599545)
- Acetylcysteine inhibits the reaction [the compound results in decreased expression of BIRC5 protein] (PMID 34599545)
- [the compound results in increased susceptibility to TNFSF10 protein] which results in increased cleavage of CASP3 protein (PMID 34599545)
- TNFSF10 protein promotes the reaction [the compound results in increased cleavage of CASP3 protein] (PMID 34599545)
- [the compound results in increased susceptibility to TNFSF10 protein] which results in increased cleavage of CASP8 protein (PMID 34599545)
- TNFSF10 protein promotes the reaction [the compound results in increased cleavage of CASP8 protein] (PMID 34599545)
- [the compound results in increased susceptibility to TNFSF10 protein] which results in increased cleavage of CASP9 protein (PMID 34599545)
- TNFSF10 protein promotes the reaction [the compound results in increased cleavage of CASP9 protein] (PMID 34599545)
- Acetylcysteine inhibits the reaction [the compound results in decreased expression of CFLAR protein] (PMID 34599545)
- Acetylcysteine inhibits the reaction [the compound results in increased expression of DDIT3 protein] (PMID 34599545)
- DDIT3 protein promotes the reaction [the compound results in increased expression of TNFRSF10B protein] (PMID 34599545)
- Acetylcysteine inhibits the reaction [[the compound co-treated with TNFSF10 protein] results in increased cleavage of PARP1 protein] (PMID 34599545)
- [the compound co-treated with TNFSF10 protein] results in increased cleavage of PARP1 protein (PMID 34599545)
- the compound promotes the reaction [TNFSF10 protein results in increased cleavage of PARP1 protein] (PMID 34599545)
- SB 203580 inhibits the reaction [the compound promotes the reaction [TNFSF10 protein results in increased cleavage of PARP1 protein]] (PMID 34599545)
- SB 203580 inhibits the reaction [TNFSF10 protein promotes the reaction [the compound results in increased cleavage of PARP1 protein]] (PMID 34599545)
- TNFSF10 protein promotes the reaction [the compound results in increased cleavage of PARP1 protein] (PMID 34599545)
- Acetylcysteine inhibits the reaction [the compound results in increased expression of TNFRSF10B protein] (PMID 34599545)
- SB 203580 inhibits the reaction [the compound results in increased expression of TNFRSF10B protein] (PMID 34599545)

Effects on cell and tissue processes:
- [the compound co-treated with TNFSF10 protein] results in increased negative regulation of cell population proliferation, in Mammary Glands, Human, Cell Line, Tumor (PMID 34599545)
- TNFRSF10B protein promotes the reaction [[the compound co-treated with TNFSF10 protein] results in increased negative regulation of cell population proliferation], in Mammary Glands, Human, Cell Line, Tumor (PMID 34599545)
- the compound results in increased negative regulation of ERK1 and ERK2 cascade, in Mammary Glands, Human, Cell Line, Tumor (PMID 34599545)
- Acetylcysteine inhibits the reaction [the compound results in increased positive regulation of p38MAPK cascade], in Mammary Glands, Human, Cell Line, Tumor (PMID 34599545)
- the compound results in increased positive regulation of p38MAPK cascade, in Mammary Glands, Human, Cell Line, Tumor (PMID 34599545)
- SB 203580 inhibits the reaction [the compound results in increased positive regulation of p38MAPK cascade], in Mammary Glands, Human, Cell Line, Tumor (PMID 34599545)
- the compound results in increased positive regulation of reactive oxygen species biosynthetic process, in Mammary Glands, Human, Cell Line, Tumor (PMID 34599545)
- [the compound results in increased susceptibility to TNFSF10 protein] which results in increased positive regulation of TRAIL-activated apoptotic signaling pathway, in Mammary Glands, Human, Cell Line, Tumor (PMID 34599545)
- TNFRSF10B protein promotes the reaction [the compound results in increased positive regulation of TRAIL-activated apoptotic signaling pathway], in Mammary Glands, Human, Cell Line, Tumor (PMID 34599545)

Compound: CSC-3436 (MeSH C000706936)
